A KEGG ortholog group

Functional classification
- KEGG Orthology (KO) > Brite Hierarchies > Protein families: metabolism > Peptidases and inhibitors
- KEGG Orthology (KO) > Brite Hierarchies > Protein families: metabolism > Peptidoglycan biosynthesis and degradation proteins
- Enzymes > 3. Hydrolases > 3.4  Acting on peptide bonds (peptidases) > 3.4.17  Metallocarboxypeptidases > 3.4.17.13  muramoyltetrapeptide carboxypeptidase
- Peptidases and inhibitors > Cysteine peptidases > Family C40
- Peptidoglycan biosynthesis and degradation proteins > Peptidoglycan biosynthesis and degradation > Endopeptidase

This ortholog is murein DD-endopeptidase / murein LD-carboxypeptidase.
KEGG ortholog K13694
Symbol: mepS, spr
EC: 3.4.-.-, 3.4.17.13

Genes in model organisms
- Escherichia coli K-12 MG1655: mepS

Cross-references
- COG: COG0791

References
- Aramini JM et al. Solution NMR structure of the NlpC/P60 domain of lipoprotein Spr from Escherichia coli: structural evidence for a novel cysteine peptidase catalytic triad. Biochemistry 47:9715-7 (2008) doi:10.1021/bi8010779
- Hara H et al. Overproduction of penicillin-binding protein 7 suppresses thermosensitive growth defect at low osmolarity due to an spr mutation of Escherichia coli. Microb Drug Resist 2:63-72 (1996) PMID:9158724
